Particulate Matter (part 1 of 7)
Danio rerio, Comparative Toxicogenomics Database, MeSH D052638

Particulate Matter results in increased expression of mRNA:
- acsbg1, aldh3b1, anpepb.1, aoc2, bbox1, cbr1l, cd36, cyp19a1b, cyp1a, cyp1b1, cyp1c1, cyp3a65, dre-mir-22a, dre-mir-27e, enpp2, entpd8, ephx1, gclc, gclm, gda, ggt1b, gsr, gsta.1, gsto1, gsto2, gstp1.2, guca1d, maoa, me1, mgst1.2, mgst2, mir122, mir1388, mir153b, mir193b, mir202, mir210, dre-mir-31, mir734, dre-let-7b, nampt1, nr1h3, pck1, pde9aa, pla2g7, pnp5a, pparg, prkag2b, sv2, thbs1b, ugdh, ugt2a1, upp1 (PMID 28215799)
- baxa, cat, gstp1.1, nfe2l2a, nfe2l2b, sod1, sod2, tp53 (PMID 32376357)
- gstp1.1, il16, tnfa (PMID 38590343)

Particulate Matter results in decreased expression of mRNA:
- aanat1, aanat2, aldh9a1a.1, col4a1, dre-mir-153a, dre-mir-19b, enpp6, gad1a, gnat1, guca1b, gucy2f, itga10, mdh1b, mir101a, mir10a, dre-mir-139, mir1788, dre-mir-19a, dre-mir-212, mir34b, mir458, dre-let-7i, nt5c1ba, pde6b, pla2g3, pole2 (PMID 28215799)
- chrna3, cmlc1, gabrd, kdrl, npy8br, spaw, supt6h (PMID 28391149)
- bcl2l16, casp3a, cat, nfkbiaa, sod1 (PMID 38590343)
- axin2, nkx2-5, sox9b (PMID 32376357)

Particulate Matter analog results in decreased expression of mRNA:
- axin2, nkx2-5, rspo2, sox9b (PMID 27216425)

Particulate Matter analog results in increased expression of mRNA:
- ahrra, cyp1a, cyp1b1 (PMID 27216425)

Particulate Matter results in increased expression of protein:
- sod1, sod2 (PMID 32376357)

Particulate Matter results in increased activity of protein:
- AHR (PMID 32376357)

Particulate Matter analog results in decreased expression of protein:
- ctnnb1 (PMID 27216425)

Particulate Matter analog results in increased activity of protein:
- cyp1a (PMID 27216425)

Interactions in context:
- [Vehicle Emissions results in increased abundance of Particulate Matter] which results in decreased expression of A2M2E protein (PMID 34057650)
- [Vehicle Emissions results in increased abundance of Particulate Matter] which results in decreased expression of AANAT2 mRNA (PMID 34057650)
- [Vehicle Emissions results in increased abundance of Particulate Matter] which results in decreased expression of ABCA1B protein (PMID 34057650)
- [Vehicle Emissions results in increased abundance of Particulate Matter] which results in decreased expression of ABCB5 protein (PMID 34057650)
- [Vehicle Emissions results in increased abundance of Particulate Matter] which results in increased expression of ABCB6A mRNA (PMID 34057650)
- [Vehicle Emissions results in increased abundance of Particulate Matter] which results in increased expression of ABCB6A protein (PMID 34057650)
- [Vehicle Emissions results in increased abundance of Particulate Matter] which results in increased expression of ABCC4 mRNA (PMID 34057650)
- [Vehicle Emissions results in increased abundance of Particulate Matter] which results in increased expression of ABHD2A mRNA (PMID 34057650)
- [Vehicle Emissions results in increased abundance of Particulate Matter] which results in increased expression of ABHD4 mRNA (PMID 34057650)
- [Vehicle Emissions results in increased abundance of Particulate Matter] which results in decreased expression of ABI2B protein (PMID 34057650)
- [Vehicle Emissions results in increased abundance of Particulate Matter] which results in increased expression of ABRAB mRNA (PMID 34057650)
- [Vehicle Emissions results in increased abundance of Particulate Matter] which results in decreased expression of ACADSB protein (PMID 34057650)
- [Vehicle Emissions results in increased abundance of Particulate Matter] which results in decreased expression of ACANA protein (PMID 34057650)
- [Vehicle Emissions results in increased abundance of Particulate Matter] which results in decreased expression of ACBD6 protein (PMID 34057650)
- [Vehicle Emissions results in increased abundance of Particulate Matter] which results in decreased expression of ACBD7 protein (PMID 34057650)
- [Vehicle Emissions results in increased abundance of Particulate Matter] which results in increased expression of ACE2 mRNA (PMID 34057650)
- [Vehicle Emissions results in increased abundance of Particulate Matter] which results in decreased expression of ACER1 mRNA (PMID 34057650)
- [Vehicle Emissions results in increased abundance of Particulate Matter] which results in increased expression of ACOT16 mRNA (PMID 34057650)
- [Vehicle Emissions results in increased abundance of Particulate Matter] which results in increased expression of ACOT17 protein (PMID 34057650)
- [Vehicle Emissions results in increased abundance of Particulate Matter] which results in increased expression of ACOT18 protein (PMID 34057650)
- [Vehicle Emissions results in increased abundance of Particulate Matter] which results in increased expression of ACP5B mRNA (PMID 34057650)
- [Vehicle Emissions results in increased abundance of Particulate Matter] which results in increased expression of ACSL1B protein (PMID 34057650)
- [Vehicle Emissions results in increased abundance of Particulate Matter] which results in increased expression of ACSS2L mRNA (PMID 34057650)
- [Vehicle Emissions results in increased abundance of Particulate Matter] which results in decreased expression of ACTA1B protein (PMID 34057650)
- [Vehicle Emissions results in increased abundance of Particulate Matter] which results in increased expression of ACTA2 protein (PMID 34057650)
- [Vehicle Emissions results in increased abundance of Particulate Matter] which results in increased expression of ACTC1B mRNA (PMID 36371460)
- [Vehicle Emissions results in increased abundance of Particulate Matter] which results in decreased expression of ACYP1 protein (PMID 34057650)
- [Vehicle Emissions results in increased abundance of Particulate Matter] which results in increased expression of ADGRE5B.3 protein (PMID 34057650)
- [Vehicle Emissions results in increased abundance of Particulate Matter] which results in decreased expression of ADH8B protein (PMID 34057650)
- [Vehicle Emissions results in increased abundance of Particulate Matter] which results in increased expression of ADPRM mRNA (PMID 34057650)
- [Vehicle Emissions results in increased abundance of Particulate Matter] which results in increased expression of ADRB1 mRNA (PMID 34057650)
- [Vehicle Emissions results in increased abundance of Particulate Matter] which results in increased expression of ADSL protein (PMID 34057650)
- [Vehicle Emissions results in increased abundance of Particulate Matter] which results in decreased expression of AEP1 protein (PMID 34057650)
- [Vehicle Emissions results in increased abundance of Particulate Matter] which results in decreased expression of AFTPHA protein (PMID 34057650)
- [Vehicle Emissions results in increased abundance of Particulate Matter] which results in increased expression of AGR2 mRNA (PMID 36371460)
- [Vehicle Emissions results in increased abundance of Particulate Matter] which results in decreased expression of AGT mRNA (PMID 34057650)
- [Vehicle Emissions results in increased abundance of Particulate Matter] which results in increased expression of AGXTB mRNA (PMID 36371460)
- [Vehicle Emissions results in increased abundance of Particulate Matter] which results in decreased expression of AHR1B mRNA (PMID 34057650)
- [Vehicle Emissions results in increased abundance of Particulate Matter] which results in increased expression of AHR2 mRNA (PMID 34057650)
- [Vehicle Emissions results in increased abundance of Particulate Matter] which results in increased expression of AHRRA mRNA (PMID 34057650)
- [Vehicle Emissions results in increased abundance of Particulate Matter] which results in increased expression of AHRRB mRNA (PMID 34057650)
- [Vehicle Emissions results in increased abundance of Particulate Matter] which results in increased expression of AHSA1A mRNA (PMID 34057650)
- [Vehicle Emissions results in increased abundance of Particulate Matter] which results in increased expression of AIFM4 mRNA (PMID 34057650)
- [Vehicle Emissions results in increased abundance of Particulate Matter] which results in increased expression of AIFM4 protein (PMID 34057650)
- [Vehicle Emissions results in increased abundance of Particulate Matter] which results in increased expression of ALAS1 mRNA (PMID 36371460)
- [Vehicle Emissions results in increased abundance of Particulate Matter] which results in decreased expression of ALDOB mRNA (PMID 36371460)
- [Vehicle Emissions results in increased abundance of Particulate Matter] which results in decreased expression of ALDOCA protein (PMID 34057650)
- [Vehicle Emissions results in increased abundance of Particulate Matter] which results in decreased expression of ALDOCB mRNA (PMID 36371460)
- [Vehicle Emissions results in increased abundance of Particulate Matter] which results in decreased expression of AMY2A protein (PMID 34057650)
- [Vehicle Emissions results in increased abundance of Particulate Matter] which results in increased expression of AMY2A mRNA (PMID 34057650, 36371460)
- [Vehicle Emissions results in increased abundance of Particulate Matter] which results in increased expression of AMY2AL2 mRNA (PMID 34057650, 36371460)
- [Vehicle Emissions results in increased abundance of Particulate Matter] which results in increased expression of AND2 mRNA (PMID 36371460)
- [Vehicle Emissions results in increased abundance of Particulate Matter] which results in increased expression of ANGPT2A mRNA (PMID 34057650)
- [Vehicle Emissions results in increased abundance of Particulate Matter] which results in decreased expression of ANK1B protein (PMID 34057650)
- [Vehicle Emissions results in increased abundance of Particulate Matter] which results in increased expression of ANO10 protein (PMID 34057650)
- [Vehicle Emissions results in increased abundance of Particulate Matter] which results in decreased expression of ANO9A mRNA (PMID 34057650)
- [Vehicle Emissions results in increased abundance of Particulate Matter] which results in decreased expression of ANP32A protein (PMID 34057650)
- [Vehicle Emissions results in increased abundance of Particulate Matter] which results in decreased expression of ANXA1B protein (PMID 34057650)
- [Vehicle Emissions results in increased abundance of Particulate Matter] which results in decreased expression of ANXA1C protein (PMID 34057650)
- [Vehicle Emissions results in increased abundance of Particulate Matter] which results in decreased expression of ANXA2B protein (PMID 34057650)
- [Vehicle Emissions results in increased abundance of Particulate Matter] which results in decreased expression of ANXA3A protein (PMID 34057650)
- [Vehicle Emissions results in increased abundance of Particulate Matter] which results in increased expression of ANXA4 mRNA (PMID 34057650)
- [Vehicle Emissions results in increased abundance of Particulate Matter] which results in increased expression of APELA mRNA (PMID 34057650)
- [Vehicle Emissions results in increased abundance of Particulate Matter] which results in decreased expression of APOA1A mRNA (PMID 34057650)
- [Vehicle Emissions results in increased abundance of Particulate Matter] which results in increased expression of APOA1A mRNA (PMID 36371460)
- [Vehicle Emissions results in increased abundance of Particulate Matter] which results in decreased expression of APOA1B mRNA (PMID 36371460)
- [Vehicle Emissions results in increased abundance of Particulate Matter] which results in increased expression of APOA4B.1 mRNA (PMID 36371460)
- [Vehicle Emissions results in increased abundance of Particulate Matter] which results in decreased expression of APOBB.2 protein (PMID 34057650)
- [Vehicle Emissions results in increased abundance of Particulate Matter] which results in decreased expression of APOC1 mRNA (PMID 36371460)
- [Vehicle Emissions results in increased abundance of Particulate Matter] which results in increased expression of APODA.2 mRNA (PMID 36371460)
- [Vehicle Emissions results in increased abundance of Particulate Matter] which results in increased expression of APOEA protein (PMID 34057650)
- [Vehicle Emissions results in increased abundance of Particulate Matter] which results in increased expression of APOEB mRNA (PMID 36371460)
- [Vehicle Emissions results in increased abundance of Particulate Matter] which results in increased expression of APOEB protein (PMID 34057650)
- [Vehicle Emissions results in increased abundance of Particulate Matter] which results in increased expression of AQP3B mRNA (PMID 34057650)
- [Vehicle Emissions results in increased abundance of Particulate Matter] which results in increased expression of AQP8A.1 mRNA (PMID 34057650)
- [Vehicle Emissions results in increased abundance of Particulate Matter] which results in increased expression of ARF4B mRNA (PMID 34057650)
- [Vehicle Emissions results in increased abundance of Particulate Matter] which results in increased expression of ARHGAP17A mRNA (PMID 34057650)
- [Vehicle Emissions results in increased abundance of Particulate Matter] which results in decreased expression of ARHGAP27L protein (PMID 34057650)
- [Vehicle Emissions results in increased abundance of Particulate Matter] which results in decreased expression of ARHGEF11 protein (PMID 34057650)
- [Vehicle Emissions results in increased abundance of Particulate Matter] which results in increased expression of ARL11 mRNA (PMID 34057650)
- [Vehicle Emissions results in increased abundance of Particulate Matter] which results in decreased expression of ARL13A mRNA (PMID 34057650)
- [Vehicle Emissions results in increased abundance of Particulate Matter] which results in decreased expression of ARL3B protein (PMID 34057650)
- [Vehicle Emissions results in increased abundance of Particulate Matter] which results in decreased expression of ARL3L1 protein (PMID 34057650)
- [Vehicle Emissions results in increased abundance of Particulate Matter] which results in decreased expression of ARL3L2 protein (PMID 34057650)
- [Vehicle Emissions results in increased abundance of Particulate Matter] which results in decreased expression of ARL6 protein (PMID 34057650)
- [Vehicle Emissions results in increased abundance of Particulate Matter] which results in increased expression of ARPP19B mRNA (PMID 34057650)
- [Vehicle Emissions results in increased abundance of Particulate Matter] which results in decreased expression of ARR3A protein (PMID 34057650)
- [Vehicle Emissions results in increased abundance of Particulate Matter] which results in decreased expression of ARR3B protein (PMID 34057650)
- [Vehicle Emissions results in increased abundance of Particulate Matter] which results in increased expression of ASIP1 mRNA (PMID 34057650)
- [Vehicle Emissions results in increased abundance of Particulate Matter] which results in increased expression of ATL3 protein (PMID 34057650)
- [Vehicle Emissions results in increased abundance of Particulate Matter] which results in decreased expression of ATOH7 mRNA (PMID 34057650)
- [Vehicle Emissions results in increased abundance of Particulate Matter] which results in increased expression of ATOH8 mRNA (PMID 34057650)
- [Vehicle Emissions results in increased abundance of Particulate Matter] which results in increased expression of ATOX1 mRNA (PMID 34057650)
- [Vehicle Emissions results in increased abundance of Particulate Matter] which results in decreased expression of ATP1A1B mRNA (PMID 36371460)
- [Vehicle Emissions results in increased abundance of Particulate Matter] which results in decreased expression of ATP1B2B protein (PMID 34057650)
- [Vehicle Emissions results in increased abundance of Particulate Matter] which results in decreased expression of ATP1B3A protein (PMID 34057650)
- [Vehicle Emissions results in increased abundance of Particulate Matter] which results in increased expression of ATP2A1 mRNA (PMID 36371460)
- [Vehicle Emissions results in increased abundance of Particulate Matter] which results in decreased expression of ATP5F1D protein (PMID 34057650)
- [Vehicle Emissions results in increased abundance of Particulate Matter] which results in decreased expression of ATP5F1E mRNA (PMID 36371460)
- [Vehicle Emissions results in increased abundance of Particulate Matter] which results in decreased expression of ATP5L mRNA (PMID 36371460)
- [Vehicle Emissions results in increased abundance of Particulate Matter] which results in decreased expression of ATP5MEA protein (PMID 34057650)
- [Vehicle Emissions results in increased abundance of Particulate Matter] which results in decreased expression of ATP6V1AA protein (PMID 34057650)
- [Vehicle Emissions results in increased abundance of Particulate Matter] which results in decreased expression of ATP6V1E1B protein (PMID 34057650)
- [Vehicle Emissions results in increased abundance of Particulate Matter] which results in decreased expression of ATP6V1F protein (PMID 34057650)
- [Vehicle Emissions results in increased abundance of Particulate Matter] which results in increased expression of AVIL mRNA (PMID 34057650)
- 2-methyl-2H-pyrazole-3-carboxylic acid (2-methyl-4-o-tolylazophenyl)amide inhibits the reaction [Particulate Matter analog results in decreased expression of AXIN2 mRNA] (PMID 27216425)
- Chir 99021 inhibits the reaction [Particulate Matter analog results in decreased expression of AXIN2 mRNA] (PMID 27216425)
- Resveratrol inhibits the reaction [Particulate Matter results in decreased expression of AXIN2 mRNA] (PMID 32376357)
- [Vehicle Emissions results in increased abundance of Particulate Matter] which results in increased expression of B3GNT3.1 mRNA (PMID 34057650)
- [Vehicle Emissions results in increased abundance of Particulate Matter] which results in decreased expression of BAALCA mRNA (PMID 34057650)
- Resveratrol inhibits the reaction [Particulate Matter results in increased expression of BAXA mRNA] (PMID 32376357)
- [Vehicle Emissions results in increased abundance of Particulate Matter] which results in decreased expression of BBS1 protein (PMID 34057650)
- [Vehicle Emissions results in increased abundance of Particulate Matter] which results in decreased expression of BBS2 protein (PMID 34057650)
- [Vehicle Emissions results in increased abundance of Particulate Matter] which results in decreased expression of BBS5 protein (PMID 34057650)
- [Vehicle Emissions results in increased abundance of Particulate Matter] which results in decreased expression of BBS7 protein (PMID 34057650)
- [Vehicle Emissions results in increased abundance of Particulate Matter] which results in decreased expression of BCL2B protein (PMID 34057650)
- [Air Pollutants results in increased abundance of Particulate Matter] which results in decreased expression of BCL2L16 mRNA (PMID 38590343)
- [Vehicle Emissions results in increased abundance of Particulate Matter] which results in decreased expression of BCL7A protein (PMID 34057650)
- [Vehicle Emissions results in increased abundance of Particulate Matter] which results in decreased expression of BCO1 protein (PMID 34057650)
- [Vehicle Emissions results in increased abundance of Particulate Matter] which results in increased expression of BCO1L mRNA (PMID 34057650)
- [Vehicle Emissions results in increased abundance of Particulate Matter] which results in decreased expression of BCO2A protein (PMID 34057650)
- [Vehicle Emissions results in increased abundance of Particulate Matter] which results in increased expression of BET1L mRNA (PMID 34057650)
- [Vehicle Emissions results in increased abundance of Particulate Matter] which results in decreased expression of BFB mRNA (PMID 34057650)
- [Vehicle Emissions results in increased abundance of Particulate Matter] which results in decreased expression of BHLHE22 protein (PMID 34057650)
- [Vehicle Emissions results in increased abundance of Particulate Matter] which results in increased expression of BHLHE41 mRNA (PMID 34057650)
- [Vehicle Emissions results in increased abundance of Particulate Matter] which results in decreased expression of BIN2B protein (PMID 34057650)
- [Vehicle Emissions results in increased abundance of Particulate Matter] which results in increased expression of BLVRA mRNA (PMID 34057650)
- [Vehicle Emissions results in increased abundance of Particulate Matter] which results in decreased expression of BMP1B mRNA (PMID 34057650)
- [Vehicle Emissions results in increased abundance of Particulate Matter] which results in decreased expression of BMPR1AB protein (PMID 34057650)
- [Vehicle Emissions results in increased abundance of Particulate Matter] which results in increased expression of BRD7 protein (PMID 34057650)
- [Vehicle Emissions results in increased abundance of Particulate Matter] which results in decreased expression of BRK1 protein (PMID 34057650)
- [Vehicle Emissions results in increased abundance of Particulate Matter] which results in increased expression of BTC mRNA (PMID 34057650)
- [Vehicle Emissions results in increased abundance of Particulate Matter] which results in decreased expression of BTF3L4 protein (PMID 34057650)
- [Vehicle Emissions results in increased abundance of Particulate Matter] which results in decreased expression of BTG2 mRNA (PMID 34057650)
- [Vehicle Emissions results in increased abundance of Particulate Matter] which results in increased expression of BTR02 mRNA (PMID 34057650)
- [Vehicle Emissions results in increased abundance of Particulate Matter] which results in increased expression of C1QTNF1 mRNA (PMID 34057650)
- [Vehicle Emissions results in increased abundance of Particulate Matter] which results in decreased expression of C3A.1 mRNA (PMID 34057650)
- [Vehicle Emissions results in increased abundance of Particulate Matter] which results in decreased expression of C3A.2 mRNA (PMID 34057650)
- [Vehicle Emissions results in increased abundance of Particulate Matter] which results in decreased expression of C3A.3 mRNA (PMID 34057650)
- [Vehicle Emissions results in increased abundance of Particulate Matter] which results in decreased expression of C3A.6 mRNA (PMID 34057650)
- [Vehicle Emissions results in increased abundance of Particulate Matter] which results in decreased expression of C3B.1 protein (PMID 34057650)
- [Vehicle Emissions results in increased abundance of Particulate Matter] which results in increased expression of C4B protein (PMID 34057650)
- [Vehicle Emissions results in increased abundance of Particulate Matter] which results in decreased expression of C6AST4 protein (PMID 34057650)
- [Vehicle Emissions results in increased abundance of Particulate Matter] which results in increased expression of C6AST4 mRNA (PMID 34057650, 36371460)
- [Vehicle Emissions results in increased abundance of Particulate Matter] which results in decreased expression of C8A protein (PMID 34057650)
- [Vehicle Emissions results in increased abundance of Particulate Matter] which results in decreased expression of C8B protein (PMID 34057650)
- [Vehicle Emissions results in increased abundance of Particulate Matter] which results in decreased expression of C8G protein (PMID 34057650)
- [Vehicle Emissions results in increased abundance of Particulate Matter] which results in decreased expression of C9 mRNA (PMID 34057650)
- [Vehicle Emissions results in increased abundance of Particulate Matter] which results in decreased expression of CA15A protein (PMID 34057650)
- [Vehicle Emissions results in increased abundance of Particulate Matter] which results in increased expression of CA15C mRNA (PMID 34057650)
- [Vehicle Emissions results in increased abundance of Particulate Matter] which results in decreased expression of CA2 protein (PMID 34057650)
- [Vehicle Emissions results in increased abundance of Particulate Matter] which results in decreased expression of CA4B protein (PMID 34057650)
- [Vehicle Emissions results in increased abundance of Particulate Matter] which results in decreased expression of CA8 protein (PMID 34057650)
- [Vehicle Emissions results in increased abundance of Particulate Matter] which results in decreased expression of CALB1 protein (PMID 34057650)
- [Vehicle Emissions results in increased abundance of Particulate Matter] which results in decreased expression of CALB2B protein (PMID 34057650)
- [Vehicle Emissions results in increased abundance of Particulate Matter] which results in increased expression of CALCA mRNA (PMID 34057650)
- [Vehicle Emissions results in increased abundance of Particulate Matter] which results in decreased expression of CALM3A protein (PMID 34057650)
- [Vehicle Emissions results in increased abundance of Particulate Matter] which results in decreased expression of CAMK1A protein (PMID 34057650)
- [Vehicle Emissions results in increased abundance of Particulate Matter] which results in increased expression of CANT1B mRNA (PMID 34057650)
- [Vehicle Emissions results in increased abundance of Particulate Matter] which results in increased expression of CANT1B protein (PMID 34057650)
- [Vehicle Emissions results in increased abundance of Particulate Matter] which results in increased expression of CAPN12 mRNA (PMID 34057650)
- [Vehicle Emissions results in increased abundance of Particulate Matter] which results in increased expression of CAPN2L mRNA (PMID 34057650)
- [Vehicle Emissions results in increased abundance of Particulate Matter] which results in decreased expression of CAPN3A mRNA (PMID 34057650)
- [Vehicle Emissions results in increased abundance of Particulate Matter] which results in decreased expression of CAPNS1A protein (PMID 34057650)
- [Vehicle Emissions results in increased abundance of Particulate Matter] which results in decreased expression of CAPNS1B protein (PMID 34057650)
- [Vehicle Emissions results in increased abundance of Particulate Matter] which results in decreased expression of CARS1 protein (PMID 34057650)
- [Vehicle Emissions results in increased abundance of Particulate Matter] which results in increased expression of CART2 mRNA (PMID 34057650)
- [Air Pollutants results in increased abundance of Particulate Matter] which results in decreased expression of CASP3A mRNA (PMID 38590343)
- [Vehicle Emissions results in increased abundance of Particulate Matter] which results in decreased expression of CASP3A protein (PMID 34057650)
